One subsystem of iECB_1328, a genome-scale metabolic model of Escherichia coli B str. REL606: 1 reaction and 5 genes.

1. Salmochelin S4 Fe III transport via ton system extracellular
   H+ [periplasm] + Salmochelin-S4-Fe-III [extracellular space] → H+ [cytosol] + Salmochelin-S4-Fe-III [periplasm]
   Genes: (fepA or cirA) and (tonB and exbD and exbB)
   MetaNetX MNXR104258

Genes: fepA, cirA, tonB, exbD, exbB

Subsystem: Transport Outer Membrane